Increased, Leutinizing hormone (LH) leads to Increase, Hyperplasia (Leydig cells)
Key event relationship 794, AOP-Wiki
Upstream event: Increased, Leutinizing hormone (LH)
Downstream event: Increase, Hyperplasia (Leydig cells)

Part of:
- Inhibition of 5α-reductase leading to Leydig cell tumors (in rat) (AOP 120)